Organism: Homo sapiens
Source: OmniPath curated transcription factor targets

Targets, with the resources that list them (6):
- CD44 (CD44 molecule (IN blood group)): TRRUST; PMID 18600306
- CXCL8 (C-X-C motif chemokine ligand 8): TRRUST; PMID 12296854
- MMP9 (matrix metallopeptidase 9): TRRUST; PMID 18600306
- NOS2 (nitric oxide synthase 2): TRRUST; PMID 17478759
- TP53 (tumor protein p53): TRRUST; PMID 24006445
- VCAM1 (vascular cell adhesion molecule 1): TRRUST; PMID 18600306

Transcription factor: IKBKB (inhibitor of nuclear factor kappa B kinase subunit beta)
